Tricarboxylic acid cycle in Haemophilus influenzae (strain PittGG)

Class: Carbohydrate metabolism

Sub-pathway: succinate from succinyl-CoA (ligase route)
Step 1 of 1: Succinate--CoA ligase [ADP-forming] subunit beta, gene sucC (CGSHiGG_09690), UniProt A5UIW0, EC 6.2.1.5
  succinyl-CoA + ADP + phosphate => succinate + ATP + CoA [RHEA:17661]
  succinyl-CoA + GDP + phosphate => GTP + succinate + CoA [RHEA:22120]
  Cofactors: Mg(2+)
  Function: Succinyl-CoA synthetase functions in the citric acid cycle (TCA), coupling the hydrolysis of succinyl-CoA to the synthesis of either ATP or GTP and thus represents the only step of substrate-level phosphorylation in the TCA. The beta subunit provides nucleotide specificity of the enzyme and binds the substrate succinate, while the binding sites for coenzyme A and phosphate are found in the alpha subunit.
  Evidence for the pathway: by sequence model
